Class: enzyme

Members:
- Casein kinase 2
- casein kinase 2, alpha 1 polypeptide subunit: CSNK2A1 (casein kinase 2 alpha 1)
- casein kinase 2, alpha prime polypeptide subunit: CSNK2A2 (casein kinase 2 alpha 2)
- casein kinase 2, beta polypeptide subunit: CSNK2B (casein kinase 2 beta)

Target family: Casein kinase 2 (CK2) family